Regulated operon: yunB
Organism: Bacillus subtilis 168
Source: DBTBS 4.1

Genes
Genes Synonyms Direction Genome position Function COG ID
yunB
- 3322463..3323227

 

Operon evidence: downstream gene is in the opposite direction
Reference: Eichenberger P, et al. (2003)

Promoters

Binding factor Regulation Location Absolute position Binding seq.(cis-element) Experimental evidence
SigE Promoter -38:+11 3323235..3323283 CTATTACTATGTCCCCTCTTACAAGCATACATTGTGATATGTAAGGGGG Eichenberger P, et al. (2003): AR, 5'-RACE-PCR

Terminator

Terminator sequence Absolute position Position from stop codon Free energy [kcal/mol] Downstream of
AATAAGCCGCCTGTTGAAGAGGCGGCTTTTTGTTACTTCTT
     >>>>>>>       <<<<<<<
3322442..3322462
1..21
-15.3
yunB
